2-Acyl-sn-glycero-3-phosphoethanolamine octadec-11-enoyl (cpd15342) in ModelSEED biochemistry

formula C23H46NO7P, charge 0, mass 479.0

BiGG 2agpe181

Formed in:
- 2-Acyl-sn-glycero-3-phosphoethanolamine octadec-11-enoyl [outside] <=> 2-Acyl-sn-glycero-3-phosphoethanolamine octadec-11-enoyl [inside] (rxn07945)
- H2O + phosphatidylethanolamine dioctadec-11-enoyl <=> H+ + octadecenoate + 2-Acyl-sn-glycero-3-phosphoethanolamine octadec-11-enoyl (rxn09136, EC 3.1.1.32)
Consumed in:
- ATP + octadecenoate + 2-Acyl-sn-glycero-3-phosphoethanolamine octadec-11-enoyl <=> PPi + AMP + phosphatidylethanolamine dioctadec-11-enoyl (rxn07952, EC 2.3.1.40)
- 2-Acyl-sn-glycero-3-phosphoethanolamine octadec-11-enoyl + Phosphatidylglycerol dioctadec-11-enoyl <=> Glycerophosphoethanolamine + acyl phosphatidylglycerol octadec-11-enoyl (rxn08830)
- H2O + 2-Acyl-sn-glycero-3-phosphoethanolamine octadec-11-enoyl <=> H+ + Glycerophosphoethanolamine + octadecenoate (rxn08844, EC 3.1.1.5)